Class: enzyme

Members:
ATM serine/threonine kinase: ATM (ATM serine/threonine kinase)
protein kinase, DNA-activated, catalytic subunit: PRKDC (protein kinase, DNA-activated, catalytic subunit)

Target family: Other PIKK family kinases